Biotin biosynthesis in Corynebacterium urealyticum (strain ATCC 43042 / DSM 7109)

Class: Cofactor biosynthesis

Sub-pathway: biotin from 7,8-diaminononanoate
Step 2 of 2: Biotin synthase, gene bioB (cu0456), UniProt B1VF77, EC 2.8.1.6
  (4R,5S)-dethiobiotin + (sulfur carrier)-SH + 2 reduced [2Fe-2S]-[ferredoxin] + 2 S-adenosyl-L-methionine = (sulfur carrier)-H + biotin + 2 5'-deoxyadenosine + 2 L-methionine + 2 oxidized [2Fe-2S]-[ferredoxin] [RHEA:22060]
  Cofactors: [4Fe-4S] cluster, [2Fe-2S] cluster
  Evidence for the pathway: by sequence model
